Chorismate biosynthesis in Francisella tularensis subsp. mediasiatica (strain FSC147)

Class: Metabolic intermediate biosynthesis

Sub-pathway: chorismate from D-erythrose 4-phosphate and phosphoenolpyruvate
Step 2 of 7: 3-dehydroquinate synthase, gene aroB (FTM_0834), UniProt B2SGC9, EC 4.2.3.4
  7-phospho-2-dehydro-3-deoxy-D-arabino-heptonate = 3-dehydroquinate + phosphate [RHEA:21968]
  Cofactors: Co(2+), Zn(2+), NAD(+)
  Location: Cytoplasm
  Evidence for the pathway: by sequence model
Step 3 of 7: 3-dehydroquinate dehydratase, gene aroQ (FTM_1432), UniProt B2SDP9, EC 4.2.1.10
  3-dehydroquinate = 3-dehydroshikimate + H2O [RHEA:21096]
  Evidence for the pathway: by sequence model
Step 5 of 7: Shikimate kinase, gene aroK (FTM_0833), UniProt B2SGC8, EC 2.7.1.71
  shikimate + ATP = 3-phosphoshikimate + ADP + H(+) [RHEA:13121]
  Cofactors: Mg(2+)
  Location: Cytoplasm
  Function: Catalyzes the specific phosphorylation of the 3-hydroxyl group of shikimic acid using ATP as a cosubstrate.
  Evidence for the pathway: by sequence model
Step 7 of 7: Chorismate synthase, gene aroC (FTM_0465), UniProt B2SF54, EC 4.2.3.5
  5-O-(1-carboxyvinyl)-3-phosphoshikimate = chorismate + phosphate [RHEA:21020]
  Cofactors: FMNH2
  Function: Catalyzes the anti-1,4-elimination of the C-3 phosphate and the C-6 proR hydrogen from 5-enolpyruvylshikimate-3-phosphate (EPSP) to yield chorismate, which is the branch point compound that serves as the starting substrate for the three terminal pathways of aromatic amino acid biosynthesis. This reaction introduces a second double bond into the aromatic ring system.
  Evidence for the pathway: by sequence model
